IDH1 (Homo sapiens): relations recorded in Comparative Toxicogenomics Database
Pathway Commons computed the links between genes from records about chemicals. Many just mean that two genes share a chemical or a treatment in the cited papers.

IDH1 changes the state of CASP3 [PMID 26951332]; PARP1 [PMID 26951332].
IDH1 controls expression of BCL2 [PMID 26951332]; ITGAM [PMID 26951332].
IDH1 controls production of 2-hydroxyglutaric acid [PMID 22057236].
IDH1 has its state changed by AQP7 [PMID 11972053, 32406909]; AQP9 [PMID 11972053, 19341753, 32406909]; AS3MT [PMID 28537708, 32406909]; CTSL [PMID 23968587, 32406909]; GSTO1 [PMID 16930657, 32406909]; PNP [PMID 12928150, 19248796, 32406909]; SLCO1B1 [PMID 16479312, 32406909].
IDH1 is affected by 17beta-estradiol [PMID 15972882, 20660070, 30248606, 31614463]; 17beta-hydroxy-17-methylestra-4,9,11-trien-3-one [PMID 17152098]; 2-methylcholine [PMID 21179406]; 4,4'-sulfonyldiphenol [PMID 34186270]; 4-hydroxyphenyl retinamide [PMID 16570282]; Arsenic [PMID 25304211]; Bisphenol B [PMID 34186270]; Copper [PMID 20971185, 30911355]; FR900359 [PMID 37730182]; N(alpha)-methyl-L-tryptophan [PMID 31054353]; Resveratrol [PMID 23557933]; S-(1,2-dichlorovinyl)-L-cysteine [PMID 35811015]; T-2 toxin [PMID 26141394, 34581912]; aflatoxin B1 [PMID 19770486, 22100608, 27153756]; all-trans-retinoic acid [PMID 23830798, 33167477]; aristolochic acid A [PMID 33212167]; arsenite(3-) [PMID 32406909]; azathioprine [PMID 22623647]; benzo[a]pyrene [PMID 21632981, 22228805, 32234424]; bisphenol A [PMID 29275510, 30248606, 32145629, 33243503, 34186270, 37567409]; bisphenol F [PMID 34186270]; cadmium dichloride [PMID 23828170, 24527689]; chelator [PMID 30911355]; cisplatin [PMID 22023808, 27392435]; copper(II) sulfate [PMID 19549813].
IDH1 is affected by cyclosporin A [PMID 21163907, 25562108, 27989131]; dicrotophos [PMID 28302478]; doxorubicin [PMID 29803840]; ethyl methanesulfonate [PMID 23649840]; imidazoles; isotretinoin [PMID 20436886]; ivermectin [PMID 32959892]; lipopolysaccharide [PMID 35811015]; medroxyprogesterone acetate [PMID 20843944]; methyl methanesulfonate [PMID 23649840]; methylmercury chloride [PMID 23103053, 28001369]; methylparaben [PMID 31745603]; nickel atom [PMID 23195993, 24768652, 25583101]; ochratoxin A [PMID 32835834, 32905824]; ozone [PMID 35430440]; paracetamol [PMID 21420995, 22230336, 29067470]; phenols; potassium dichromate [PMID 23718831]; progesterone [PMID 18070364, 19690047, 20660070, 23018184]; quercetin [PMID 21632981]; rotenone [PMID 29955902]; silicon dioxide [PMID 25895662]; sodium arsenite [PMID 22714537, 28595984, 34032870]; sunitinib [PMID 31533062]; temozolomide [PMID 31758290].
IDH1 is affected by tunicamycin [PMID 29453283].
IDH1 is in a complex with G3BP1.